Organism: Homo sapiens
Source: UniProt tissue, tissue

Members (8):
1. ISL1, KCNK1, KCNK18, MRGPRX2, PEAR1, SCN1B, SCN9A, TRPV3

Category: Dorsal root ganglion